Caption: Phosphatidylcholine (PC) content in the cell membrane increases by the induction of the Kennedy pathway, PE N-methyltransferase and CDP-choline pathway. Conversely, the induction of PC N-methyltransferase, PLC and PLD leads to PC degradation. PC is the easily accessible energy for the cell which could be used for cancerous proliferation; PE - phosphatidylethanolamine, PLC - phosphatidylcholine, PLD – phospholipase D, CDP - cytidine diphosphate;
Paper: Lipid composition of the cancer cell membrane. Wojciech Szlasa, et al. J Bioenerg Biomembr. 2020;52(5):321-342. PMC7520422, Fig. 6
Pathway figure: Phosphatidylcholine (PC) content in the cell membrane increases by the induction of the Kennedy pathway, PE N-methyltransferase and CDP-choline pathway
